Reaction: H2O + Tryptamine 5'-thymidine phosphoramidate <-> Thiamine monophosphate + Tryptamine (SABIO-RK)

Escherichia coli: Hydrolases (EC 3), hinT (P0ACE7). Source: Phosphoramidate pronucleotides: a comparison of the phosphoramidase substrate specificity of human and Escherichia coli histidine triad nucleotide binding proteins (PMID 17217311).
  - Tryptamine 5'-thymidine phosphoramidate + H2O => Tryptamine + Thiamine monophosphate; rate law Michaelis-Menten; recombinant; pH 7.2, 25 °C; concentration(Tryptamine 5'-thymidine phosphoramidate) 4e-06 to 5e-05 M, kcat/Km(Tryptamine 5'-thymidine phosphoramidate) 400 ± 200 M^-1 s^-1, kcat 0.02 ± 0.002 s^-1, Km(Tryptamine 5'-thymidine phosphoramidate) 4.6e-05 ± 7e-06 M
Homo sapiens: Hydrolases (EC 3), HINT1 (P49773). Source: Phosphoramidate pronucleotides: a comparison of the phosphoramidase substrate specificity of human and Escherichia coli histidine triad nucleotide binding proteins (PMID 17217311).
  - H2O + Tryptamine 5'-thymidine phosphoramidate => Thiamine monophosphate + Tryptamine; tissue CEM cell; rate law Michaelis-Menten; recombinant; pH 7.2, 25 °C; Km(Tryptamine 5'-thymidine phosphoramidate) 3.2e-05 ± 5e-06 M, kcat 0.1 ± 0.01 s^-1, kcat/Km(Tryptamine 5'-thymidine phosphoramidate) 3000 ± 1000 M^-1 s^-1, concentration(Tryptamine 5'-thymidine phosphoramidate) 4e-06 to 5e-05 M